Tat-targeted selenate reductase subunit YnfG
KEGG ortholog K07311
Symbol: ynfG

[Functional classification]
  KEGG Orthology (KO) > Brite Hierarchies > Protein families: signaling and cellular processes > Transporters
  Transporters > Other transporters > Transmembrane electron carriers

[Genes in model organisms]
  Escherichia coli K-12 MG1655: ynfG

[Cross-references]
  COG: COG0437
  TC: 5.A.3.3.1

[References]
  Lubitz SP and Weiner JH. The Escherichia coli ynfEFGHI operon encodes polypeptides which are paralogues of dimethyl sulfoxide reductase (DmsABC). Arch Biochem Biophys 418:205-16 (2003) doi:10.1016/j.abb.2003.08.008
